Pathway figure: FBXW7 in breast cancer: mechanism of action and therapeutic potential
Paper: FBXW7 in breast cancer: mechanism of action and therapeutic potential. Siyu Chen, et al. J Exp Clin Cancer Res. 2023;42:226. PMC10474666, F4
Possible Homo sapiens genes, matched automatically to the figure's text: FBXW7, HEY1, PDK1, MTOR, TNF, RELA, WEE1

Caption: FBXW7 Regulates Breast Cancer-Related Signaling Pathways. Red arrows indicate inhibition, black arrows facilitation, and green arrows indicate interaction facilitation or crosstalk. Delta or Jagged binds to the NOTCH receptor to activate the NOTCH/NICD pathway. FBXW7 inhibits NICD1/NICD4 expression by promoting NICD1/NICD4 ubiquitination, which inhibits CSL DNA binding proteins downstream of the NOTCH pathway and target genes HES1, SLUG, and Hey1. Akt inhibits GSK-3-mediated upregulation of FBXW7, while FBXW7 in turn inhibits the PI3/Akt/mTOR pathway by promoting proteasomal degradation of Akt/mTOR/HIF-1α. C/EBPδ-mediated PI3K/Akt/mTOR-NF-κB crosstalk involves FBXW7. C/EBPδ promotes mTOR accumulation by inhibiting FBXW7 expression. IKKα is activated by Akt and C/EBPδ and inhibited as a substrate for FBXW7. CDK and cyclin create a complex that activates Rb when phosphorylated, while FBXW7 ubiquitinates and degrades CDK and cyclin to sustain the cell cycle. Uncontrolled transcription of downstream target genes by FBXW7 will cause anomalies in cell proliferation, cell cycle processes, metastasis, invasion, and immunosuppression. FBXW7, F-box and WD repeat domain-containing 7. HES1, HES family bHLH transcription factor 1. C/EBPδ, CCAAT/enhancer-binding protein-delta. CSL, CBFl/Suppressor of Hairless/Lag1. NICD1, NOTCH intracellular domain 1. mTOR, mechanistic target of rapamycin. NF-κB, nuclear factor-kappa B. HIF-1α, hypoxia inducible factor 1 alpha
